Organism: Burkholderia ambifaria (strain MC40-6)

Sub-pathway: 1-deoxy-D-xylulose 5-phosphate from D-glyceraldehyde 3-phosphate and pyruvate
Step 1 of 1: 1-deoxy-D-xylulose-5-phosphate synthase, gene dxs (BamMC406_3776), UniProt B1Z1G2, EC 2.2.1.7
  D-glyceraldehyde 3-phosphate + pyruvate + H(+) = 1-deoxy-D-xylulose 5-phosphate + CO2 [RHEA:12605]
  Cofactors: Mg(2+), thiamine diphosphate
  Function: Catalyzes the acyloin condensation reaction between C atoms 2 and 3 of pyruvate and glyceraldehyde 3-phosphate to yield 1-deoxy-D-xylulose-5-phosphate (DXP).
  Evidence for the pathway: by sequence model

Pathway: 1-deoxy-D-xylulose 5-phosphate biosynthesis (metabolic intermediate biosynthesis) in Burkholderia ambifaria (strain MC40-6).
